Reaction: 1,2-Diacyl-sn-glycerol(16:0/16:1(9Z)) + Phosphatidylethanolamine(18:0/16:1(9Z)) = Triacylglycerol (16:0/16:1(9Z)/16:1(9Z)) + 1-octadecanoyl-sn-glycero-3-phosphoethanolamine
Not balanced or not checked.

The same reaction in each source database:
- BiGG: 1-Acyl-sn-glycero-3-phosphoethanolamine (n-C18:0) + Triacylglycerol (16:0/16:1(9Z)/16:1(9Z)) = 1,2-Diacyl-sn-glycerol(16:0/16:1(9Z)) + Phosphatidylethanolamine(18:0/16:1(9Z))

Names: Phospholipid: diacylglycerol acyltransferase (16:0/16:1(9Z)/16:1(9Z))

Source identifiers: BiGG PLDAGAT_PALM_HDE_HDE_PE_12_c
MetaNetX MNXR162006
